Sigmulon: sigma70 sigmulon (part 6 of 7)
Species: Escherichia coli K-12 MG1655
Database: RegulonDB 14.5

Promoters:
- tyrBp (first gene tyrB, tyrosine aminotransferase); -35 box CTCGAT; -10 box TATTGT; confirmed evidence; PMID 12207706, 14529615, 3308851
- tyrPp1 (first gene tyrP, tyrosine:H+ symporter); -35 box TTGACG; -10 box TAACCT; strong evidence; PMID 14529615, 7798138
- glnBp2 (first gene glnB, nitrogen regulatory protein PII-1); -35 box GGGGCG; -10 box TAAACT; strong evidence; PMID 14529615, 8226691, 8388874
- ilvCp (first gene ilvC, ketol-acid reductoisomerase (NADP+)); -35 box TTTCCG; -10 box TATAGT; strong evidence; PMID 10588699, 11123701, 14529615, 3003115
- malTp (first gene malT, DNA-binding transcriptional activator MalT); -35 box TTGCAT; -10 box GACCTT; strong evidence; PMID 14529615, 6315676, 6325162, 8895588
- fabAp (first gene fabA, β-hydroxyacyl-acyl carrier protein dehydratase/isomerase); -35 box TTGTTC; -10 box TATCCT; weak evidence; PMID 14529615, 2832401
- mtrp2 (first gene mtr, tryptophan:H+ symporter Mtr); -35 box TTTCTG; -10 box TACAGT; strong evidence; PMID 14529615, 1904443, 2061290
- purAp (first gene purA, adenylosuccinate synthetase); -35 box CTGTAA; -10 box TAGAAT; weak evidence; PMID 14529615, 3058695
- alkBp (first gene alkB, DNA oxidative demethylase); -35 box CTGTGC; -10 box TATCAT; weak evidence; PMID 14529615, 3536913
- aidBp1 (first gene aidB, isovaleryl-CoA dehydrogenase and DNA-binding transcriptional repressor); -35 box TTTCTG; -10 box CATACT; strong evidence; PMID 14529615, 21398637, 7961409, 8002588, 8809748, 9582376, 12853450
- slpp (first gene slp, starvation lipoprotein); -35 box ATGAAA; -10 box TATTAT; strong evidence; PMID 14529615, 8022277
- appCp (first gene appC, cytochrome bd-II subunit 1); -35 box TTTCAG; -10 box TACCAT; weak evidence; PMID 14529615, 1658595, 8071219, 9079897
- araFp1 (first gene araF, arabinose ABC transporter periplasmic binding protein); -35 box TGGAGA; -10 box TATGTC; strong evidence; PMID 14529615, 21398637, 2231717
- araJp (first gene araJ, putative transport protein AraJ); -35 box TTGGCC; -10 box AAGCTA; strong evidence; PMID 14529615, 2231717
- cydAp1 (first gene cydA, cytochrome bd-I subunit 1); -35 box TTGGAA; -10 box TAAATT; weak evidence; PMID 14529615, 9302022
- cyoAp (first gene cyoA, cytochrome bo3 subunit 2); -35 box TTTACA; -10 box TAAAAT; strong evidence; PMID 14529615, 17513468, 2162837
- sdhCp (first gene sdhC, succinate:quinone oxidoreductase, membrane protein SdhC); -35 box TTGTAA; -10 box TATACT; strong evidence; PMID 14529615, 3309132
- fumAp (first gene fumA, fumarase A); -35 box TTGTTA; -10 box TATTGT; strong evidence; PMID 14529615, 6328431, 6397402, 22752906
- gltAp1 (first gene gltA, citrate synthase); -35 box TTACCA; -10 box TAAAAG; strong evidence; PMID 14529615, 3309132, 9720032
- icdAp1 (first gene icd, isocitrate dehydrogenase); -35 box TTTCAT; -10 box TAGTAT; strong evidence; PMID 14529615, 9209047, 9922253
- mdhp1 (first gene mdh, malate dehydrogenase); -35 box TTGTAA; -10 box TAAGGT; strong evidence; PMID 14529615, 18997424, 3322223
- carAp1 (first gene carA, carbamoyl-phosphate synthetase small subunit); -35 box TTGACT; -10 box CAGAAT; strong evidence; PMID 14529615, 17919280, 3065519, 6377309, 7616563, 7616564
- argDp (first gene argD, N-acetylornithine aminotransferase / N-succinyldiaminopimelate aminotransferase); -35 box TTGCCA; -10 box TATTTT; weak evidence; PMID 14529615, 1640456
- asnAp (first gene asnA, asparagine synthetase A); -35 box TTGCAT; -10 box AATCAT; strong evidence; PMID 14529615, 2864330
- asnCp (first gene asnC, DNA-binding transcriptional dual regulator AsnC); -35 box TTGATT; -10 box TAAAAT; strong evidence; PMID 14529615, 2864330
- betIp (first gene betI, DNA-binding transcriptional repressor BetI); -35 box TTGAAC; -10 box TAATAG; weak evidence; PMID 14529615, 8626294
- betTp (first gene betT, choline:H+ symporter); -35 box TTGGAC; -10 box AATTGT; weak evidence; PMID 14529615, 8626294
- cadCp (first gene cadC, DNA-binding transcriptional activator CadC); -35 box ATGGTA; -10 box TATCAT; weak evidence; PMID 14529615, 8808945
- crpp1 (first gene crp, DNA-binding transcriptional dual regulator CRP); -35 box AGACAC; -10 box TATGCT; strong evidence; PMID 14529615, 9582281, 6280140
- cpdBp (first gene cpdB, 2',3'-cyclic-nucleotide 2'-phosphodiesterase/3'-nucleotidase); -35 box TTTCAA; -10 box CATTCT; strong evidence; PMID 14529615, 2172762
- furpa (first gene fur, DNA-binding transcriptional dual regulator Fur); -35 box TTCATT; -10 box TATAAT; strong evidence; PMID 14529615, 2836193
- glgCp1 (first gene glgC, glucose-1-phosphate adenylyltransferase); -35 box TTCCCC; -10 box CAGTGA; strong evidence; PMID 14529615, 2468650
- ubiGp (first gene ubiG, bifunctional 3-demethylubiquinone-8 3-O-methyltransferase and 2-octaprenyl-6-hydroxyphenol methylase); -35 box TTTATT; -10 box TATACT; weak evidence; PMID 14529615, 1479344
- ebgAp (first gene ebgA, evolved β-D-galactosidase subunit α); -35 box TTAAAG; -10 box TACTTT; weak evidence; PMID 14529615
- fucPp (first gene fucP, L-fucose:H+ symporter); -35 box GTCATA; -10 box TATTTG; weak evidence; PMID 10601201, 14529615
- nupGp (first gene nupG, nucleoside:H+ symporter NupG); -35 box TAACAA; -10 box TAGAAT; strong evidence; PMID 10400579, 14529615, 8596434
- uhpTp (first gene uhpT, hexose-6-phosphate:phosphate antiporter); -35 box CTCAGG; -10 box TACAAT; weak evidence; PMID 14529615, 1569008
- melAp (first gene melA, α-galactosidase); -35 box GTTTTC; -10 box CATGAT; strong evidence; PMID 14529615, 2830169, 6329200, 8809031, 15596728
- malXp (first gene malX, PTS enzyme IIBC component MalX); -35 box CTAAAA; -10 box TATCTT; strong evidence; PMID 14529615, 1856179, 19054084
- srlAp (first gene srlA, sorbitol-specific PTS enzyme IIC2 component); -35 box TTTTAA; -10 box TAGATT; strong evidence; PMID 14529615, 3062173, 30269209
- udpP (first gene udp, uridine phosphorylase); -35 box ATCACG; -10 box TAAAGT; strong evidence; PMID 12391883, 14499937, 14529615, 15027196, 8626289
- fucAp (first gene fucA, L-fuculose-phosphate aldolase); -35 box TAATCA; -10 box AATTAA; strong evidence; PMID 38612757
- flhDp (first gene flhD, DNA-binding transcriptional dual regulator FlhD); -35 box TTGTAT; -10 box TACAGT; strong evidence; PMID 11298291, 14529615, 15516564, 10601207, 7642497
- malSp (first gene malS, α-amylase); -35 box ATGAGT; -10 box CAAACT; weak evidence; PMID 14529615, 1544897
- hnsp (first gene hns, DNA-binding transcriptional dual regulator H-NS); -35 box TTGCAC; -10 box TATTAT; confirmed evidence; PMID 14529615, 19838305, 2494066, 8355613
- gyrAp (first gene gyrA, DNA gyrase subunit A); -35 box TTACCT; -10 box TATAAT; strong evidence; PMID 12907708, 14529615, 2828631
- pckp (first gene pck, phosphoenolpyruvate carboxykinase (ATP)); -35 box TTTCCA; -10 box GATAAT; weak evidence; PMID 10385000, 14529615
- cynTp (first gene cynT, carbonic anhydrase 1); -35 box TTACCT; -10 box TAGTCT; strong evidence; PMID 14529615, 3049588, 8253686
- cynRp (first gene cynR, DNA-binding transcriptional dual regulator CynR); -35 box GTAAAA; -10 box CATTGG; strong evidence; PMID 14529615, 8253686
- cysPp (first gene cysP, thiosulfate/sulfate ABC transporter periplasmic binding protein CysP); -35 box TTACTC; -10 box TATGAT; strong evidence; PMID 14529615, 2188959
- cysDp (first gene cysD, sulfate adenylyltransferase subunit 2); -35 box TTCATT; -10 box TATAGT; strong evidence; PMID 14529615, 2185135
- nupCp (first gene nupC, nucleoside:H+ symporter NupC); -35 box ATCTCG; -10 box TAGAAT; strong evidence; PMID 14529615, 1645842, 8022285
- dsdAp (first gene dsdA, D-serine ammonia-lyase); -35 box CTACGC; -10 box TACTAT; weak evidence; PMID 14529615, 3029015
- dsdCp (first gene dsdC, DNA-binding transcriptional dual regulator DsdC); -35 box ATAAAA; -10 box TAAATT; weak evidence; PMID 14529615
- fecIp (first gene fecI, RNA polymerase sigma factor FecI); -35 box TTGGAA; -10 box AATGAT; confirmed evidence; PMID 14529615, 7557462, 8602163
- proPp1 (first gene proP, osmolyte:H+ symporter ProP); -35 box ATCACA; -10 box TAAAAA; strong evidence; PMID 14529615, 7545153, 8002611
- narXp (first gene narX, sensor histidine kinase NarX); -35 box ATGAGA; -10 box TAAAAT; weak evidence; PMID 14529615, 2657652
- fdnGp (first gene fdnG, formate dehydrogenase N subunit α); -35 box CGCAAA; -10 box TAGTTT; weak evidence; PMID 14529615, 1629153
- ndhp (first gene ndh, NADH:quinone oxidoreductase II); -35 box TTGGTA; -10 box TATTCT; strong evidence; PMID 14529615, 1684045, 17513468
- fumBp (first gene fumB, fumarase B); -35 box GTGACT; -10 box TAACAA; weak evidence; PMID 14529615, 2656658
- aspAp (first gene aspA, aspartate ammonia-lyase); -35 box TTACGG; -10 box TATGAT; weak evidence; PMID 14529615, 9852003
- fruBp (first gene fruB, fructose-specific PTS multiphosphoryl transfer protein FruB); -35 box TTTCCT; -10 box TATTAT; weak evidence; PMID 14529615
- ppsAp (first gene ppsA, phosphoenolpyruvate synthetase); -35 box TTTTCA; -10 box AAAGAT; strong evidence; PMID 14529615, 9512708
- fepAp (first gene fepA, ferric enterobactin outer membrane transporter); -35 box TTGATT; -10 box TATTAT; strong evidence; PMID 14529615, 2974033, 9573216
- fepBp (first gene fepB, ferric enterobactin ABC transporter periplasmic binding protein); -35 box TTGCAT; -10 box GAAAAT; strong evidence; PMID 14529615, 2139473
- fepDp1 (first gene fepD, ferric enterobactin ABC transporter membrane subunit FebD); -35 box ATACCT; -10 box TAACAT; strong evidence; PMID 14529615, 1838574
- entCp (first gene entC, isochorismate synthase EntC); -35 box TTGACA; -10 box TAGGTT; weak evidence; PMID 14529615, 2139473
- tonBp (first gene tonB, Ton complex subunit TonB); -35 box TTGAAT; -10 box TAAAAT; strong evidence; PMID 14529615, 6310567, 8479900
- mglBp (first gene mglB, D-galactose/methyl-galactoside ABC transporter periplasmic binding protein); -35 box TTCACA; -10 box TATGAT; weak evidence; PMID 11790751, 14529615, 1719366
- gatYp (first gene gatY, tagatose-1,6-bisphosphate aldolase 2); -35 box TTTAAA; -10 box TATATT; strong evidence; PMID 14529615, 8955298, 31992590
- gcvTp (first gene gcvT, aminomethyltransferase); -35 box ATGGTT; -10 box TAAGTT; strong evidence; PMID 14529615, 7928983, 8219277, 8375392
- gcvAp (first gene gcvA, DNA-binding transcriptional dual regulator GcvA); -35 box TTGCTG; -10 box TATAAT; weak evidence; PMID 14529615, 8188587
- glpFp (first gene glpF, glycerol facilitator); -35 box TTCTCG; -10 box TAAGTT; weak evidence; PMID 1372899, 14529615
- ihfBp (first gene ihfB, integration host factor subunit β); -35 box TTGACA; -10 box CGTCCTGTAAT; strong evidence; PMID 7715442, 8973312
- dpsp (first gene dps, DNA protection during starvation protein); -35 box ATAGCG; -10 box TATACT; strong evidence; PMID 14529615, 15489429, 7984106, 31992590, 18452510
- ompRp2 (first gene ompR, DNA-binding transcriptional dual regulator OmpR); -35 box TTGTAT; -10 box TAATAT; strong evidence; PMID 1310090, 14529615, 1885551
- thrLp (first gene thrL, thr operon leader peptide); -35 box TTGACT; -10 box CAATAT; strong evidence; PMID 14529615, 25266388, 6277952, 6811557
- leuLp1 (first gene leuL, leu operon leader peptide); -35 box TTGACA; -10 box TAACTC; strong evidence; PMID 14529615, 22295907, 4570778, 6195343, 6171647
- umuDp (first gene umuD, DNA polymerase V protein UmuD); -35 box TTGATC; -10 box TACTGT; strong evidence; PMID 14529615, 2989817
- lrpp (first gene lrp, DNA-binding transcriptional dual regulator Lrp); -35 box TTGACA; -10 box GAAAAC; weak evidence; PMID 14529615, 8144448
- gltBp (first gene gltB, glutamate synthase subunit GltB); -35 box TTGACC; -10 box TAAGTT; strong evidence; PMID 14529615, 1673677, 26258987, 3326786
- livJp (first gene livJ, branched chain amino acid/phenylalanine ABC transporter periplasmic binding protein); -35 box TTCCAA; -10 box TATGTT; strong evidence; PMID 14529615, 2195019
- livKp1 (first gene livK, L-leucine/L-phenylalanine ABC transporter periplasmic binding protein); -35 box GTGCCG; -10 box CACTTT; strong evidence; PMID 14529615, 2195019
- lysAp (first gene lysA, diaminopimelate decarboxylase); -35 box TTGCAT; -10 box TATTTT; weak evidence; PMID 14529615
- lysRp (first gene lysR, DNA-binding transcriptional dual regulator LysR); -35 box GTGCTT; -10 box TAAAAA; weak evidence; PMID 14529615
- malIp (first gene malI, DNA-binding transcriptional repressor MalI); -35 box ATTACG; -10 box TAAGAT; strong evidence; PMID 14529615, 19054084, 2670898
- fprp (first gene fpr, flavodoxin/ferredoxin-NADP+ reductase); -35 box CTGGAA; -10 box GATAAG; weak evidence; PMID 10564485, 14529615
- nfop (first gene nfo, endonuclease IV); -35 box CTACAT; -10 box TATCAT; weak evidence; PMID 14529615, 2460435
- marRp (first gene marR, DNA-binding transcriptional repressor MarR); -35 box TTGACT; -10 box TATTAT; weak evidence; PMID 14529615, 29728462, 8383113
- metCp (first gene metC, cystathionine β-lyase / L-cysteine desulfhydrase / alanine racemase); -35 box GTCGAA; -10 box TACTAT; weak evidence; PMID 14529615
- glyAp (first gene glyA, serine hydroxymethyltransferase); -35 box CTGTTA; -10 box TATACT; confirmed evidence; PMID 14529615, 6190704
- mtlAp (first gene mtlA, mannitol-specific PTS enzyme IICBA component); -35 box TGGACA; -10 box CAGATT; weak evidence; PMID 14529615, 6309813
- nadBp (first gene nadB, L-aspartate oxidase); -35 box TTTAGC; -10 box TAAAAT; weak evidence; PMID 14529615
- pncBp (first gene pncB, nicotinate phosphoribosyltransferase); -35 box TTCAAT; -10 box TATACT; strong evidence; PMID 14529615, 2211655
- manXp (first gene manX, mannose-specific PTS enzyme IIAB component); -35 box ATCACA; -10 box TAAAAT; strong evidence; PMID 14529615, 9484892
- codBp (first gene codB, cytosine transporter); -35 box TTGCTT; -10 box TAGAAT; strong evidence; PMID 14529615, 32916947, 7500333
- adhEp1 (first gene adhE, fused acetaldehyde-CoA dehydrogenase and Fe-dependent alcohol dehydrogenasealdehyde/alcohol dehydrogenase AdhE); -35 box ATGCTA; -10 box TACAAT; weak evidence; PMID 10601216, 14529615, 8763968
- nrfAp (first gene nrfA, cytochrome c552 nitrite reductase); -35 box ATTCAC; -10 box TACACA; strong evidence; PMID 14529615, 7854119, 7934939, 12644479
- nhaAp1 (first gene nhaA, Na+:H+ antiporter NhaA); -35 box TTAACG; -10 box TAAAAT; strong evidence; PMID 11133959, 14529615, 1657980
- phnCp (first gene phnC, phosphonate/phosphate ABC transporter ATP binding subunit); -35 box TTAGTC; -10 box CACAAT; strong evidence; PMID 14529615, 1840580, 7592415, 8388873
- pstSp (first gene pstS, phosphate ABC transporter periplasmic binding protein); -35 box TTACAT; -10 box TATTTT; strong evidence; PMID 12471449, 14529615, 15347756, 6365894, 3054125, 6321434, 20963440
- prsp (first gene prs, ribose-phosphate diphosphokinase); -35 box TTGATG; -10 box TAGAAT; strong evidence; PMID 14529615, 3009477
- speAp (first gene speA, biosynthetic arginine decarboxylase); -35 box TTCACA; -10 box AATAAT; weak evidence; PMID 14529615, 2198270
- guaBp (first gene guaB, inosine 5'-monophosphate dehydrogenase); -35 box GTAGAT; -10 box TATAAT; weak evidence; PMID 14529615, 8828209, 2904262, 18524927, 328493, 8917437, 18203835, 1736096, 19633076, 3894345
- rbsDp (first gene rbsD, D-ribose pyranase); -35 box TTTTCC; -10 box TAAACT; weak evidence; PMID 14529615, 3011793
- wzap1 (first gene wza, outer membrane polysaccharide export protein Wza); -35 box TTGCCT; -10 box AACACT; strong evidence; PMID 14529615, 8763957
- rhaTp (first gene rhaT, rhamnose/lyxose:H+ symporter); -35 box GTTAAT; -10 box TACACT; strong evidence; PMID 14529615, 8757746
- zwfp (first gene zwf, NADP+-dependent glucose-6-phosphate dehydrogenase); -35 box TTCGCA; -10 box TACAGT; strong evidence; PMID 14529615, 1704005, 8479900
- ftsQp1 (first gene ftsQ, cell division protein FtsQ); -35 box ATTCAA; -10 box TATGAT; strong evidence; PMID 14529615, 1698623, 8552633, 9791185
- soxSp (first gene soxS, DNA-binding transcriptional dual regulator SoxS); -35 box TTACCT; -10 box TATACT; strong evidence; PMID 14529615, 1708380
- torCp (first gene torC, cytochrome c menaquinol dehydrogenase TorC); -35 box GTGCCG; -10 box TAAGAT; weak evidence; PMID 14529615, 8022286
- treBp (first gene treB, trehalose-specific PTS enzyme IIBC component); -35 box TTTTTA; -10 box TATATT; weak evidence; PMID 14529615, 7608078, 31992590
- rhaBp (first gene rhaB, rhamnulokinase); -35 box GTCGCG; -10 box TAGACT; strong evidence; PMID 14529615, 8230210, 8396120
- lysUp1 (first gene lysU, lysyl-tRNA synthetase); -35 box TTGAGG; -10 box TAAACT; weak evidence; PMID 14529615, 1744045, 2188953
- serAp1 (first gene serA, phosphoglycerate dehydrogenase); -35 box TTGCCG; -10 box TATGTT; strong evidence; PMID 11985712, 14529615
- eddp (first gene edd, phosphogluconate dehydratase); -35 box TTCACC; -10 box TACACT; strong evidence; PMID 14529615, 1624451
- gntKp (first gene gntK, D-gluconate kinase, thermostable); -35 box TTGCTT; -10 box GACAAT; strong evidence; PMID 14529615, 9135111, 8655507
- gntTp1 (first gene gntT, high-affinity gluconate transporter); -35 box TTCTCA; -10 box TATCAT; weak evidence; PMID 14529615, 9045817, 9358057
- dapBp1 (first gene dapB, 4-hydroxy-tetrahydrodipicolinate reductase); -35 box CTGGCG; -10 box TACTCT; strong evidence; PMID 14529615, 2011499, 6094578, 18502871
- folAp (first gene folA, dihydrofolate reductase); -35 box GTCGAC; -10 box TATAGT; weak evidence; PMID 14529615, 3031429, 7047532
- ilvIp4 (first gene ilvI, acetolactate synthase / acetohydroxybutanoate synthase, catalytic subunit); -35 box CTGAAT; -10 box TAGGAT; strong evidence; PMID 3891724
- ilvIp3 (first gene ilvI, acetolactate synthase / acetohydroxybutanoate synthase, catalytic subunit); -35 box TTAAAA; -10 box TAAGTT; strong evidence; PMID 3891724
- pdhRp (first gene pdhR, DNA-binding transcriptional dual regulator PdhR); -35 box TGGACA; -10 box TACTTT; confirmed evidence; PMID 14529615, 19838295, 7783622, 9720032, 17513468
- aceEp1 (first gene aceE, pyruvate dehydrogenase E1 component); -35 box CTGTCT; -10 box GAGAGT; confirmed evidence; PMID 14529615, 19838295, 3897791
- lpdAp (first gene lpd, lipoamide dehydrogenase); -35 box TTAAAA; -10 box TAAAAT; strong evidence; PMID 14529615, 8057842, 9868788, 9720032
- dapDp (first gene dapD, tetrahydrodipicolinate succinylase); -35 box TTGACA; -10 box AACGAT; strong evidence; PMID 14529615, 6094577
- proSp (first gene proS, proline—tRNA ligase); -35 box TTGACA; -10 box TAAACT; strong evidence; PMID 14529615, 1688424, 32916947
- tsxp2 (first gene tsx, nucleoside-specific channel-forming protein Tsx); -35 box ATATTT; -10 box TATAAT; strong evidence; PMID 14529615, 1715855, 2265760
- tsxp1 (first gene tsx, nucleoside-specific channel-forming protein Tsx); -35 box CGCAAC; -10 box TACTCT; strong evidence; PMID 14529615, 2265760
- clpPp1 (first gene clpP, ATP-dependent Clp protease proteolytic subunit); -35 box TTAGCG; -10 box TATGCT; strong evidence; PMID 14529615, 2197275
- fesp (first gene fes, ferric enterobactin esterase); -35 box TTGCAA; -10 box TATTAT; strong evidence; PMID 14529615, 2974033
- furpb (first gene fur, DNA-binding transcriptional dual regulator Fur); -35 box TTCATT; -10 box TATAAT; strong evidence; PMID 14529615, 2836193
- sdhDp (first gene sdhD, succinate:quinone oxidoreductase, membrane protein SdhD); -35 box TTATGG; -10 box TATCAT; weak evidence; PMID 14529615, 3309132
- uvrBp3 (first gene uvrB, UvrABC excision nuclease subunit B); -35 box TTCCTG; -10 box TAGAGT; strong evidence; PMID 14529615, 6280873
- focAp1 (first gene focA, formate channel FocA); -35 box TTCTCA; -10 box TAGTAT; strong evidence; PMID 14529615, 2651404, 1592804, 7601827, 9084161
- focAp3 (first gene focA, formate channel FocA); -35 box ATGTAG; -10 box TATATT; strong evidence; PMID 14529615, 2651404, 1592804, 7601827
- rpsAp3 (first gene rpsA, 30S ribosomal subunit protein S1); -35 box TTGAGCA; -10 box TACAAT; strong evidence; PMID 6384724
- putPp4 (first gene putP, proline:Na+ symporter); -35 box TTGTGA; -10 box CAGGAT; strong evidence; PMID 3302614, 3325781
- phoHp1 (first gene phoH, ATP-binding protein PhoH); -35 box CTGTCA; -10 box TAATGT; strong evidence; PMID 14529615, 8444794
- hemAp1 (first gene hemA, glutamyl-tRNA reductase); -35 box TTTATT; -10 box TATGAT; strong evidence; PMID 14529615, 2548996, 8550494
- trpCp (first gene trpC, fused indole-3-glycerol phosphate synthase/phosphoribosylanthranilate isomerase); -35 box GTGACA; -10 box TACAAG; strong evidence; PMID 14529615, 6305961, 7045383
- pyrFp (first gene pyrF, orotidine-5'-phosphate decarboxylase); -35 box TTAATT; -10 box TAGAAT; weak evidence; PMID 14529615, 2956254
- manAp (first gene manA, mannose-6-phosphate isomerase); -35 box TAGGAT; -10 box GATTAA; strong evidence; PMID 14529615, 6397402
- sodBp (first gene sodB, superoxide dismutase (Fe)); -35 box TTGTCT; -10 box TACCCT; confirmed evidence; PMID 10850997, 14529615, 30107543, 2447093
- gdhAp (first gene gdhA, glutamate dehydrogenase); -35 box TTGCTT; -10 box TATAGT; confirmed evidence; PMID 14529615, 19838305, 2465204
- uvrCp3 (first gene uvrC, UvrABC excision nuclease subunit C); -35 box TTGTCT; -10 box TATGCT; strong evidence; PMID 14529615, 6321159
- uvrYp2 (first gene uvrY, DNA-binding transcriptional activator UvrY); -35 box TTCAAA; -10 box TAATAT; strong evidence; PMID 14529615, 3295776
- hisBp (first gene hisB, imidazoleglycerol-phosphate dehydratase / histidinol-phosphatase); -35 box TTTAAA; -10 box TATCTT; strong evidence; PMID 14529615, 6309747
- gndp (first gene gnd, 6-phosphogluconate dehydrogenase, decarboxylating); -35 box TTTATA; -10 box TATACT; strong evidence; PMID 14529615, 6329905, 6440141
- micFp1 (first gene micF, small regulatory RNA MicF); -35 box GTCAAA; -10 box TAGAAT; strong evidence; PMID 14529615, 2436145, 26258987
- fabBp (first gene fabB, 3-oxoacyl-[acyl carrier protein] synthase 1); -35 box TTGTTC; -10 box TATTGT; strong evidence; PMID 14529615, 3076376
- ptsHp4 (first gene ptsH, phosphocarrier protein HPr); -35 box TTGATT; -10 box TATTTA; strong evidence; PMID 10411743, 14529615, 8106445, 9856350, 7852310
- ptsHp2 (first gene ptsH, phosphocarrier protein HPr); -35 box TTCAAT; -10 box TAATGT; strong evidence; PMID 10411743, 14529615, 2457575, 7852310, 8106445, 1324322
- dapAp (first gene dapA, 4-hydroxy-tetrahydrodipicolinate synthase); -35 box TTGCTT; -10 box TACCAT; weak evidence; PMID 14529615, 3514578, 14663078
- hisSp (first gene hisS, histidine—tRNA ligase); -35 box ATGGGA; -10 box TATGAT; weak evidence; PMID 14529615, 2991272
- clpBp (first gene clpB, protein disaggregase|ClpB80); -35 box TTGAAT; -10 box TAATCT; strong evidence; PMID 14529615, 16818608, 16892065, 1906060, 2066329
- pheLp (first gene pheL, phe operon leader peptide); -35 box TTGACA; -10 box TACTGT; strong evidence; PMID 14529615, 6396419
- proVp1 (first gene proV, glycine betaine ABC transporter ATP binding subunit ProV); -35 box TTATCA; -10 box TACACT; strong evidence; PMID 14529615, 2649479, 8763946
- proVp2 (first gene proV, glycine betaine ABC transporter ATP binding subunit ProV); -35 box TTGCAT; -10 box CAATAT; strong evidence; PMID 14529615, 2649479, 8763946
- proVp3 (first gene proV, glycine betaine ABC transporter ATP binding subunit ProV); -35 box TTGCCT; -10 box TAGGGT; strong evidence; PMID 14529615, 2649479, 29424946, 17435766
- relAp1 (first gene relA, GDP/GTP pyrophosphokinase); -35 box CTGGAA; -10 box TATCCT; confirmed evidence; PMID 14529615, 17159291, 21398637, 2844820
- ptrAp (first gene ptrA, protease 3); -35 box TTGCGC; -10 box TATGAT; strong evidence; PMID 3308636
- rpsUp1 (first gene rpsU, 30S ribosomal subunit protein S21); -35 box TTGTTC; -10 box TATACT; confirmed evidence; PMID 14529615, 21398637, 6186393
- rpsUp2 (first gene rpsU, 30S ribosomal subunit protein S21); -35 box TTTACA; -10 box TAAAAT; confirmed evidence; PMID 14529615, 21398637, 6186393, 6222240, 31992590
- rpoDp1 (first gene rpoD, RNA polymerase sigma factor RpoD); -35 box AGCTAA; -10 box TATACT; strong evidence; PMID 14529615, 6380764
- rpoDp2 (first gene rpoD, RNA polymerase sigma factor RpoD); -35 box CTGACC; -10 box TATCGT; strong evidence; PMID 14529615, 6380764
- pnpp (first gene pnp, polynucleotide phosphorylase); -35 box AGCAAT; -10 box TATTGT; weak evidence; PMID 14529615, 3007765
- metYp1 (first gene metY, tRNA-initiator Met(CAU)); -35 box TTGCAT; -10 box TAGAAT; strong evidence; PMID 14529615, 30916329, 6364142
- rpsJp (first gene rpsJ, 30S ribosomal subunit protein S10); -35 box TTGCGT; -10 box TATAAT; strong evidence; PMID 14529615, 7037196
- pabAp (first gene pabA, aminodeoxychorismate synthase subunit 2); -35 box GTGGTA; -10 box TAAAAT; strong evidence; PMID 14529615, 2403545
- ugpBp1 (first gene ugpB, sn-glycerol 3-phosphate ABC transporter periplasmic binding protein); -35 box TTTTCT; -10 box CATGTT; strong evidence; PMID 14529615, 1987150
- ugpBp2 (first gene ugpB, sn-glycerol 3-phosphate ABC transporter periplasmic binding protein); -35 box CTTGTC; -10 box TACTAT; strong evidence; PMID 14529615, 1987150
- uspAp1 (first gene uspA, universal stress protein A); -35 box TTGACG; -10 box TATAAG; strong evidence; PMID 14529615, 1453957, 8152377
- cspAp1 (first gene cspA, cold shock protein CspA); -35 box TTGCAT; -10 box CTTAAT; confirmed evidence; PMID 14529615, 1597410, 21398637, 9140061, 2404279
- cspAp2 (first gene cspA, cold shock protein CspA); -35 box GTACAG; -10 box TAAGGC; strong evidence; PMID 14529615, 1597410, 2404279
- gyrBp (first gene gyrB, DNA gyrase subunit B); -35 box TTCGAA; -10 box TAAAAT; weak evidence; PMID 14529615, 3035573, 6089112
- dnaNp4 (first gene dnaN, β sliding clamp); -35 box GTGAAG; -10 box GATTTT; strong evidence; PMID 14529615, 2841344, 9501104
- dnaNp3 (first gene dnaN, β sliding clamp); -35 box TTCAGA; -10 box TACAAG; strong evidence; PMID 14529615, 2841344, 9501104
- dnaNp2 (first gene dnaN, β sliding clamp); -35 box TTGCAG; -10 box AATATT; strong evidence; PMID 14529615, 2841344, 9501104
- dnaNp1 (first gene dnaN, β sliding clamp); -35 box GTGGCG; -10 box TACGAT; strong evidence; PMID 14529615, 2841344, 9501104
- dnaAp2 (first gene dnaA, chromosomal replication initiator protein DnaA); -35 box AGATCT; -10 box TATGAT; strong evidence; PMID 23092251, 6329723
- atpIp (first gene atpI, ATP synthase accessory factor AtpI); -35 box TTGAAA; -10 box TATAAT; strong evidence; PMID 14529615, 6193097, 6318052
- ilvLp1 (first gene ilvL, ilvXGMEDA operon leader peptide); -35 box TTTATT; -10 box TATATT; strong evidence; PMID 14529615, 3550695, 1703160, 2409090
- ilvLp2 (first gene ilvL, ilvXGMEDA operon leader peptide); -35 box TTGTAC; -10 box TAACTC; strong evidence; PMID 14529615, 3550695, 1703160, 8577735
- repp (first gene rep, ATP-dependent DNA helicase Rep); -35 box GTCACA; -10 box TACAAT; weak evidence; PMID 2999067
- trxAp1 (first gene trxA, thioredoxin 1); -35 box TTAAAT; -10 box CTGTTA; strong evidence; PMID 2423505, 3294110
- trxAp2 (first gene trxA, thioredoxin 1); -35 box TTGCTT; -10 box TGAAAT; strong evidence; PMID 14529615, 3294110
- spfp (first gene spf, small regulatory RNA Spot 42); -10 box TAAAGT; weak evidence; PMID 21398637, 2454912
- cytRp (first gene cytR, CytR); -35 box GTAACC; -10 box TAAAAA; weak evidence; PMID 14529615, 2162467
- metJp3 (first gene metJ, DNA-binding transcriptional repressor MetJ); -35 box ATGTCA; -10 box TAAACT; strong evidence; PMID 14529615, 2419307
- metJp2 (first gene metJ, DNA-binding transcriptional repressor MetJ); -35 box TTGAGC; -10 box TAAAAT; strong evidence; PMID 14529615, 2419307
- metBp (first gene metB, O-succinylhomoserine(thiol)-lyase / O-succinylhomoserine lyase); -35 box TTGACG; -10 box TACTCT; strong evidence; PMID 14529615, 2419307
- btuBp (first gene btuB, cobalamin outer membrane transporter); -35 box TGGACA; -10 box TAGCAT; strong evidence; PMID 14529615, 21314918, 3027510
- ssbp2 (first gene ssb, ssDNA-binding protein); -35 box GTAAAA; -10 box TACAAT; strong evidence; PMID 14529615, 16140472, 2991853
- ssbp1 (first gene ssb, ssDNA-binding protein); -35 box TTGGTA; -10 box TACACT; strong evidence; PMID 14529615, 16140472, 2991853
- ampCp (first gene ampC, β-lactamase); -35 box TTGTCA; -10 box TACAAT; weak evidence; PMID 14529615, 6329713, 7010184
- valSp2 (first gene valS, valine—tRNA ligase); -35 box TTCACA; -10 box TATGAA; strong evidence; PMID 14529615, 3275659
- valSp1 (first gene valS, valine—tRNA ligase); -35 box TTGCCA; -10 box TAGACT; strong evidence; PMID 14529615, 3275659
- deoBp (first gene deoB, phosphopentomutase); -10 box TATACT; strong evidence; PMID 6087276
- lonp (first gene lon, Lon protease); -35 box TTGAAT; -10 box TATACT; weak evidence; PMID 14529615, 16818608, 16892065, 3042779
- rrsBp1 (first gene rrsB, 16S ribosomal RNA); -35 box TTGTCA; -10 box TATAAT; strong evidence; PMID 10715005, 14529615, 15568992, 15686546, 2209559, 30321408, 7500958, 8071240, 8423142, 16238633, 16675089, 16006239, 15780938
- hflDp (first gene hflD, lysogenization regulator); -35 box GTGAAG; -10 box TATTAT; strong evidence; PMID 14529615, 8969519
- dsdXp (first gene dsdX, D-serine transporter); -35 box CTGCGT; -10 box TATCAT; weak evidence; PMID 14529615, 7592420
- focAp2 (first gene focA, formate channel FocA); -35 box ATGATC; -10 box TATAAT; strong evidence; PMID 14529615, 8709852
- accAp1 (first gene accA, acetyl-CoA carboxyltransferase subunit α); -35 box TTGCTA; -10 box CAAATT; strong evidence; PMID 14529615, 25802297, 7678242
- accBp1 (first gene accB, biotin carboxyl carrier protein); -35 box TTGATT; -10 box CAGTAT; strong evidence; PMID 1370469, 14529615, 14594796
- accDp (first gene accD, acetyl-CoA carboxyltransferase subunit β); -35 box TTTTTA; -10 box TATGTT; strong evidence; PMID 14529615, 7678242
- bolAp1 (first gene bolA, DNA-binding transcriptional dual regulator BolA); -35 box CTGCAA; -10 box TAGTAT; confirmed evidence; PMID 10747855, 10802181, 14529615, 2684651, 9048558, 1906064
- caiTp (first gene caiT, L-carnitine:γ-butyrobetaine antiporter); -35 box ATCACA; -10 box CATTAT; strong evidence; PMID 14529615, 9573142
- osmYp (first gene osmY, osmotically inducible protein Y); -35 box ATCCCG; -10 box TATATT; strong evidence; PMID 10692161, 14529615, 8253679, 8282684, 8631665, 7476160
- cbpAp1 (first gene cbpA, curved DNA-binding protein); -35 box ATGAAA; -10 box TACACT; confirmed evidence; PMID 14529615, 21398630, 7997164
- osmBp2 (first gene osmB, osmotically-inducible lipoprotein OsmB); -35 box TTCACC; -10 box TATTAT; strong evidence; PMID 14529615, 15838058, 1693921, 2644204, 7476160
- csgBp (first gene csgB, curlin, minor subunit); -35 box TTAAAA; -10 box TACTTT; confirmed evidence; PMID 14529615, 14978043, 7854117
- csgDp1 (first gene csgD, DNA-binding transcriptional dual regulator CsgD); -35 box TTGATT; -10 box TAGATT; strong evidence; PMID 14529615, 17468243, 8817489
- stpAp1 (first gene stpA, DNA-binding transcriptional repressor StpA with RNA chaperone activity); -35 box TTGTGG; -10 box TACACT; weak evidence; PMID 14529615, 8890170, 9006049
- stpAp2 (first gene stpA, DNA-binding transcriptional repressor StpA with RNA chaperone activity); -10 box TATAAT; strong evidence; PMID 8890170, 9006049
- dadAp2 (first gene dadA, D-amino acid dehydrogenase); -35 box TTGAAT; -10 box CAAGAT; strong evidence; PMID 10216857, 14529615, 8955407, 9648752, 7906689
- treRp1 (first gene treR, DNA-binding transcriptional repressor TreR); -35 box CTGAAT; -10 box AATAAT; strong evidence; PMID 12123454, 14529615, 9148912, 16892065
- opgGp1 (first gene opgG, osmoregulated periplasmic glucans biosynthesis protein G); -35 box TTGTCG; -10 box TAAAAT; strong evidence; PMID 14529615, 7934824
- osmEp (first gene osmE, osmotically-inducible lipoprotein OsmE); -35 box AGCGCC; -10 box TATCTA; strong evidence; PMID 10692161, 12395194, 14529615, 7565114, 9367747
- osmCp1 (first gene osmC, osmotically inducible peroxiredoxin OsmC); -35 box ATCCTC; -10 box TATAAT; weak evidence; PMID 14529615, 1715407, 8820643, 9663683
- dppAp (first gene dppA, dipeptide ABC transporter periplasmic binding protein); -35 box TTGACG; -10 box GATTGT; confirmed evidence; PMID 14529615, 21398637, 7536291
- topAp2 (first gene topA, DNA topoisomerase I); -35 box TTGACA; -10 box TGCTAT; strong evidence; PMID 2174862, 2845101, 9126832
- topAp3 (first gene topA, DNA topoisomerase I); -35 box GTGACG; -10 box TAGATT; strong evidence; PMID 2174862, 2845101
- topAp4 (first gene topA, DNA topoisomerase I); -35 box TTGCGT; -10 box TACAGT; strong evidence; PMID 2174862, 2845101, 9126832, 17233826
- topAp5 (first gene topA, DNA topoisomerase I); -35 box CTGGCA; -10 box TAATAA; strong evidence; PMID 14529615, 9126832
- yadVp1 (first gene yadV, putative fimbrial chaperone YadV); -35 box ATACAG; -10 box TATTAT; strong evidence; PMID 14529615, 8102362
- yadVp3 (first gene yadV, putative fimbrial chaperone YadV); -35 box TTTCTA; -10 box TAATTA; strong evidence; PMID 14529615, 8102362
- mngRp (first gene mngR, DNA-binding transcriptional repressor MngR); -35 box TTGAAA; -10 box TATTAT; weak evidence; PMID 14529615, 2548486, 7805834
- fimBp1 (first gene fimB, Type 1 fimbriae regulatory protein FimB); -35 box TTGTAT; -10 box TAACAG; weak evidence; PMID 14529615, 8121417, 17238917, 15534208
- rlmEp1 (first gene rlmE, 23S rRNA 2'-O-ribose U2552 methyltransferase); -35 box CTCAGA; -10 box TACGTT; strong evidence; PMID 14529615, 7724592
- fliAp1 (first gene fliA, RNA polymerase sigma factor FliA); -35 box ATTAAA; -10 box GATAAT; strong evidence; PMID 14529615, 8550423, 8071234, 32076637
- rpoHp1 (first gene rpoH, RNA polymerase sigma factor RpoH); -35 box TTTACG; -10 box TATACT; strong evidence; PMID 14529615, 16159766, 19076234, 3315851, 3323832, 9767576
